all trans undecaprenyl diphosphate biosynthesis

Source: MetaCyc pathway diagram

Identifier: PWY-5816

Processes:
1. 8 IPP + (2E,6E)-farnesyl diphosphate => 8 diphosphate + all-trans-undecaprenyl diphosphate
